Organism: Bos taurus
Type: enzyme
General function: Carbohydrate transport and metabolism

## Pathways
Carbohydrate degradation; D-glyceraldehyde 3-phosphate and glycerone phosphate from D-glucose: step 4/4; Glycolysis (SMP0087222)

## Associated metabolites
Fructose 1,6-bisphosphate; D-Glyceraldehyde 3-phosphate; Dihydroxyacetone phosphate

Protein: Fructose-bisphosphate aldolase (gene ALDOC, UniProt Q3ZBY4, BMDBP00532)